Compound: R'C(R)S-S(R)CR'
KEGG compound C02318

## Properties
Formula: C2H2S2R4

## Reactions
Oxygen + 2 R'C(R)SH <=> R'C(R)S-S(R)CR' + Hydrogen peroxide (R00057, EC 1.8.3.2)

## Comment
Generic compound in reaction hierarchy

## Cross-references
PubChem: 5371
